Signalling family: RANKL signalling
Organism: Homo sapiens
Source: CellChatDB v2

Ligand -> receptor pairs (+ joins subunits):
TNFSF11 -> TNFRSF11A (secreted signaling; KEGG: hsa04060)
TNFSF11 -> TNFRSF11B (secreted signaling; KEGG: hsa04060)

Ligand-side genes: TNFSF11 (Tumor necrosis factor ligand superfamily member 11)
Receptor genes: TNFRSF11A (Tumor necrosis factor receptor superfamily member 11A); TNFRSF11B (Tumor necrosis factor receptor superfamily member 11B)